MNXR198562: (N-acetylneuraminyl)-galactosylglucosylceramide N-acetylgalactosaminyltransferase

Reaction: UDP-N-acetyl-alpha-D-galactosamine (MNXM1100890) + a ganglioside GM3 (MNXM1371880) = UDP (MNXM1102128) + N-Acetyl-D-galactosaminyl-(N-acetylneuraminyl)-D-galactosyl-D-glucosylceramide (MNXM1103863)
Not balanced or not checked.
EC numbers: 2.4.1.92 ((N-acetylneuraminyl)-galactosylglucosylceramide N-acetylgalactosaminyltransferase)

The same reaction in each source database:
- MetaCyc 2.4.1.92-RXN: UDP-N-acetyl-alpha-D-galactosamine + a ganglioside GM3 => a ganglioside GM2 + H+ + UDP
